JOSD1 (Homo sapiens): relations recorded in Comparative Toxicogenomics Database
Gene-to-gene relations here were derived automatically, often by joining two papers through a shared chemical. They need not mean that one gene acts on the other.

JOSD1 is affected by (+)-catechin [PMID 24763279]; Arsenic [PMID 25304211]; CGP 52608 [PMID 28238834]; FR900359 [PMID 37730182]; N(alpha)-methyl-L-tryptophan [PMID 31054353]; Zinc deficiency [PMID 18593933]; acrylamide [PMID 32763439]; all-trans-retinoic acid [PMID 33167477]; aristolochic acid A [PMID 33212167]; benzene [PMID 19162166]; benzo[a]pyrene [PMID 27901495]; bisphenol A [PMID 30903817]; caffeine [PMID 35688186]; cisplatin [PMID 27594783]; cyclosporin A [PMID 20106945, 25562108, 27989131]; methyl methanesulfonate [PMID 23649840]; nickel atom [PMID 23195993]; paracetamol [PMID 29067470]; sunitinib [PMID 31533062]; valproic acid [PMID 25979313, 29154799]; zoledronic acid [PMID 20977926].
JOSD1 is in a complex with RORA.